Molybdopterin biosynthesis in Corynebacterium glutamicum (strain R)

Class: Cofactor biosynthesis

Member: GTP 3',8-cyclase, gene moaA (cgR_1276), UniProt A4QDF8, EC 4.1.99.22
  GTP + AH2 + S-adenosyl-L-methionine = (8S)-3',8-cyclo-7,8-dihydroguanosine 5'-triphosphate + 5'-deoxyadenosine + L-methionine + A + H(+) [RHEA:49576]
  Cofactors: [4Fe-4S] cluster
  Function: Catalyzes the cyclization of GTP to (8S)-3',8-cyclo-7,8-dihydroguanosine 5'-triphosphate.
  Evidence for the pathway: by sequence model
Member: Cyclic pyranopterin monophosphate synthase, gene moaC (cgR_0290), UniProt A4QAK7, EC 4.6.1.17
  (8S)-3',8-cyclo-7,8-dihydroguanosine 5'-triphosphate = cyclic pyranopterin phosphate + diphosphate [RHEA:49580]
  Function: Catalyzes the conversion of (8S)-3',8-cyclo-7,8-dihydroguanosine 5'-triphosphate to cyclic pyranopterin monophosphate (cPMP).
  Evidence for the pathway: by sequence model
